Possible Homo sapiens genes, matched automatically to the figure's text: CHAD, VWF, DMP1, DSP, AN, CD44, CD36, CD47
Possible Mus musculus genes, matched automatically to the figure's text: Chad, te, Vwf, Bsp, Dmp1, Dsp, Cd44, Cd36, Cd47

Caption: ECM-receptor interaction signaling pathway, KEGG pathway. KEGG, Kyoto Encyclopedia of Genes and Genomes. Copyright permission obtained.
Paper: Transcriptomic Profile of New Gene Markers Encoding Proteins Responsible for Structure of Porcine Ovarian Granulosa Cells. Jakub Kulus, et al. Biology (Basel). 2021 Nov;10(11):1214. PMC8615192, F2
Pathway figure: Transcriptomic Profile of New Gene Markers Encoding Proteins Responsible for Structure of Porcine Ovarian Granulosa Cells
